Paromomycin Affects Translation and Vesicle-Mediated Trafficking as Revealed by Proteomics of Paromomycin –Susceptible –Resistant Leishmania donovani
Paromomycin Affects Translation and Vesicle-Mediated Trafficking as Revealed by Proteomics of Paromomycin –Susceptible –Resistant Leishmania donovani . Bhavna Chawla, et al. PLoS One. 2011;6(10):e26660. PMC3203147, Figure 6

(I) The drug paromomycin (red circles) interacts with paraflagellar rod proteins (blue circles) and prefoldin (yellow circles) and is then taken up by the Leishmania promastigotes by endocytosis. PR is then sequestered in to the vacuoles. The pump, vacuolar ATPase is found to be upregulated and the number of vacuoles is increased in the resistant parasites. (II) The chaperone proteins are found to be upregulated in the resistant cells as a result of the stress caused by paromomycin and are also involved in increased protein turnover. (III) A number of ribosomal protein subunits were found to be regulated, increasing the total protein synthesis. (IV) The glycolytic pathway was found to be upregulated. Proteins marked in red represent the upregulated proteins and the ones marked in green represent the down- regulated proteins in the case of paromomycin resistant strain. Enzymes indicated: (1) Hexokinase, (2) Phosphoglucose isomerase, (3) Phosphofructokinase, (4) Aldolase (5) Triose phosphate isomerase, (6) Glyceraldehyde 3-phosphate dehydrogenase, (7) Phosphoglycerate kinase (8) 2,3-bisphosphoglycerate independent phosphoglycerate mutase, (9) Enolase, (10) Pyruvate kinase, (11) Malic enzyme (12) glucose 6-phosphate dehydrogenase.

Automatic matches of the figure's words to Homo sapiens gene names (unchecked): HSPA1A, KNTC1
